sodium chromate(VI)
Oryctolagus cuniculus, Comparative Toxicogenomics Database, MeSH C028982

Interactions in context:
- CYP1A2 protein results in increased reduction of sodium chromate(VI) (PMID 1903091)
- Carbon Monoxide inhibits the reaction [CYP2B4 protein results in increased reduction of sodium chromate(VI)] (PMID 1903091)
- Carbon Tetrachloride inhibits the reaction [CYP2B4 protein results in increased reduction of sodium chromate(VI)] (PMID 1903091)
- CYP2B4 protein results in increased reduction of sodium chromate(VI) (PMID 1903091)
- Carbon Tetrachloride inhibits the reaction [CYP2E1 protein results in increased reduction of sodium chromate(VI)] (PMID 1903091)
- CYP2E1 protein results in increased reduction of sodium chromate(VI) (PMID 1903091)
